Reactions of EC class 1.7.99 outside named pathways (BKMS-react)

1. 2 Ferricytochrome c + Nitrite + H2O <=> Nitrate + 2 Ferrocytochrome c + 2 H+
   enzyme:  (EC 1.7.99)
   note: natural substrates, protein
   ids: KEGG R01106